TECR (Homo sapiens): relations recorded in Comparative Toxicogenomics Database
This database curates links between chemicals and genes. Its gene-to-gene pairs are inferred by rule, often only because both genes are linked to the same chemical, so the cited papers may not show a direct effect.

TECR is affected by 2-methylcholine [PMID 21179406]; Arsenic [PMID 25304211]; Arsenic Trioxide [PMID 25258189]; Bisphenol B [PMID 34186270]; CGP 52608 [PMID 28238834]; Enterolactone [PMID 19167446]; GW 4064 [PMID 30611723]; Selenium [PMID 19244175]; atrazine [PMID 22378314]; benzene [PMID 19162166]; benzo[a]pyrene diol epoxide I [PMID 20382639]; bisphenol A [PMID 25181051, 30903817]; bisphenol F [PMID 34186270]; cobalt dichloride [PMID 19376846]; coumestrol [PMID 19167446]; diazinon [PMID 22964155]; doxorubicin [PMID 29803840]; isotretinoin [PMID 20436886]; ivermectin [PMID 32959892]; obeticholic acid [PMID 27939613]; oleic acid [PMID 30611723]; ozone [PMID 35430440]; perfluorononanoic acid [PMID 32588087]; perfluorooctanoic acid [PMID 26879310]; sunitinib [PMID 31533062].
TECR is affected by temozolomide [PMID 31758290]; thimerosal [PMID 27188386]; valproic acid [PMID 23179753, 29154799].
TECR is in a complex with RORA.